Candidate Caenorhabditis elegans genes, from OCR of the figure and alias matching: tra-2, tra-3, her-1, cul-2, fem-1, fem-2, fem-3, fog-1, fog-3, tra-1, nos-3

Caption: (a) Dissected adult hermaphrodite gonad arm stained for activated MPK-1 (dpMPK-1, red) and germ cell nuclear morphology (DAPI, blue). For all Figures, distal (marked with *) is to the left, proximal to the right. In the distal region, germ cell sexual fate is specified (male/sperm or female/oocyte) while in the medial and proximal germline, activated MPK-1 is necessary for physiological control of the oogenesis production-line, including membrane organization. (b) Schematic representation of the adult hermaphrodite germline, showing a surface view of hexagonally organized cells and their membranes from the distal tip through end pachytene (medial-to-loop), and an internal view of growing diplotene to diakinesis oocytes in the proximal region. Cross-section show cells on the surface of the gonadal tube, each with an interior opening to the Rachis that provides cytoplasm to growing oocytes; the interior surface can be visualized by anilin staining with non-staining windows representing the interior openings. (c) Part of the pathway for germline sex determination is shown, with the NOS-3/FEM-CUL-2/TRA-1 module highlighted in blue. (d) Model for physiological control of membrane organization during oogenesis. The NOS-3/FEM-CUL-2/TRA-1 module is regulated by MPK-1 ERK, active (ON) during ongoing oogenesis in the presence of sperm/MSP signaling and inactive (OFF) in the absence of sperm/MSP signaling when oogenesis is arrested. (See also Figure , , and ; )
Paper: MPK-1 ERK controls membrane organization in C. elegans oogenesis via a sex determination module. Swathi Arur, et al. Dev Cell. ;20(5):677-688. PMC3098718, Figure 1
Pathway figure: MPK-1 ERK controls membrane organization in C. elegans oogenesis via a sex determination module
